Reaction: H2O + Angiotensin I <-> Angiotensin II + Ala-Leu (SABIO-RK)
MetaNetX Reaction: MNXR130909

Homo sapiens: chymase (EC 3.4.21.39), CMA1 (P23946). Source: Multiple Determinants for theH igh Substrate Specificity of an Angiotensin II-forming Chymase from the Human Heart (PMID 1918036).
  - H2O + Angiotensin I => Angiotensin II + Ala-Leu; tissue heart; rate law Michaelis-Menten; recombinant; pH 8, 37 °C; concentration(unknown compound) 1.08e-10 to 2.165e-09 M, kcat/Km(Angiotensin I) 7.3e+05 M^-1 s^-1, Km(Angiotensin I) 8.6e-05 ± 1e-05 M, concentration(Angiotensin I) 1e-05 to 0.0007 M, kcat 63 ± 6 s^-1